Organism: Methanosarcina acetivorans (strain ATCC 35395 / DSM 2834 / JCM 12185 / C2A)

Sub-pathway: (S)-tetrahydrodipicolinate from L-aspartate
Step 3 of 4: 4-hydroxy-tetrahydrodipicolinate synthase, gene dapA (MA_4473), UniProt Q8THP1, EC 4.3.3.7
  L-aspartate 4-semialdehyde + pyruvate = (2S,4S)-4-hydroxy-2,3,4,5-tetrahydrodipicolinate + H2O + H(+) [RHEA:34171]
  Location: Cytoplasm
  Evidence for the pathway: by sequence model
Step 4 of 4: 4-hydroxy-tetrahydrodipicolinate reductase, gene dapB (MA_4474), UniProt Q8THP0, EC 1.17.1.8
  (S)-2,3,4,5-tetrahydrodipicolinate + NAD(+) + H2O = (2S,4S)-4-hydroxy-2,3,4,5-tetrahydrodipicolinate + NADH + H(+) [RHEA:35323]
  (S)-2,3,4,5-tetrahydrodipicolinate + NADP(+) + H2O = (2S,4S)-4-hydroxy-2,3,4,5-tetrahydrodipicolinate + NADPH + H(+) [RHEA:35331]
  Location: Cytoplasm
  Evidence for the pathway: by sequence model

Pathway: L-lysine biosynthesis via DAP pathway (amino-acid biosynthesis) in Methanosarcina acetivorans (strain ATCC 35395 / DSM 2834 / JCM 12185 / C2A).
